Curated chemical-gene interactions, Comparative Toxicogenomics Database
Organism: Rattus norvegicus

Effects on cell and tissue processes:
- Clonidine inhibits the reaction [the compound results in decreased positive regulation of urine volume], in Urine (PMID 7400963)
- the compound results in decreased positive regulation of urine volume, in Urine (PMID 7400963)

Compound: pitressin tannate (MeSH C016671)
